MNXR197293: L-tryptophan,NADPH:oxygen oxidoreductase (N-hydroxylating, decarboxylating)

Reaction: (E)-(indol-3-yl)acetaldehyde oxime + CO2 + 2 NADP(+) + 3 H2O = 2 H(+) + 2 O2 + 2 NADPH + L-tryptophan
Mass and charge balanced.
Compounds:
- (E)-(indol-3-yl)acetaldehyde oxime (MNXM1364301; chebi:17545), C10H10N2O, charge 0, SMILES O/N=C/CC1=CNC2=C1C=CC=C2
- CO2 (MNXM13; chebi:16526), CO2, charge 0, SMILES O=C=O
- NADP(+) (MNXM5; chebi:58349), C21H25N7O17P3, charge -3, SMILES NC(=O)C1=CC=C[N+]([C@@H]2O[C@H](COP(=O)([O-])OP(=O)([O-])OC[C@H]3O[C@@H](N4C=NC5=C4N=CN=C5N)[C@H](OP(=O)([O-])[O-])[C@@H]3O)[C@@H](O)[C@H]2O)=C1
- H2O (WATER; mnx:WATER), H2O, charge 0, SMILES [H]O[H]
- H(+) (MNXM1; mnx:PROTON), H, charge 1, SMILES [H+]
- O2 (MNXM735438; chebi:15379), O2, charge 0, SMILES O=O
- NADPH (MNXM738702; chebi:57783), C21H26N7O17P3, charge -4, SMILES NC(=O)C1=CN([C@@H]2O[C@H](COP(=O)([O-])OP(=O)([O-])OC[C@H]3O[C@@H](N4C=NC5=C4N=CN=C5N)[C@H](OP(=O)([O-])[O-])[C@@H]3O)[C@@H](O)[C@H]2O)C=CC1
- L-tryptophan (MNXM741553; chebi:57912), C11H12N2O2, charge 0, SMILES [NH3+][C@@H](CC1=CNC2=C1C=CC=C2)C(=O)[O-]
EC numbers: 1.14.13.125 (Transferred entry: 1.14.14.156)

The same reaction in each source database:
- ModelSEED rxn14002 (L-tryptophan,NADPH:oxygen oxidoreductase (N-hydroxylating, decarboxylating); CYP79B1; CYP79B2; CYP79B3; L-tryptophan,NADPH:oxygen oxidoreductase (N-hydroxylating); L-tryptophan,NADPH:oxygen oxidoreductase (N-hydroxylating,decarboxylating); R08160; tryptophan N-hydroxylase; tryptophan N-monooxygenase): 2 NADPH + 2 O2 + L-Tryptophan + 2 H+ = 3 H2O + 2 NADP + CO2 + 3-Indoleacetaldoxime
- ModelSEED rxn23701 (tryptophan N-hydroxylase; CYP79B1; CYP79B2; CYP79B3; L-tryptophan,NADPH:oxygen oxidoreductase (N-hydroxylating); L-tryptophan,NADPH:oxygen oxidoreductase (N-hydroxylating, decarboxylating); L-tryptophan,NADPH:oxygen oxidoreductase (N-hydroxylating,decarboxylating); RXN-1402.d; tryptophan N-monooxygenase): 2 NADPH + 2 O2 + L-Tryptophan + 2 H+ = 3 H2O + 2 NADP + CO2 + 3-Indoleacetaldoxime
